Recon3D flux-consistent model: Transport, extracellular (part 14 of 20)
Organism: Homo sapiens
2652 reactions and 291 genes.

- H+ [extracellular space] + Arginyl-Glycyl-Glycine [extracellular space] ⇌ H+ [cytosol] + Arginyl-Glycyl-Glycine [cytosol]. Transport of ArgGlyGly, Extracellular, encoded by SLC15A1 or SLC15A2.
- H+ [extracellular space] + Arginyl-Histidyl-Threonine [extracellular space] ⇌ H+ [cytosol] + Arginyl-Histidyl-Threonine [cytosol]. Transport of ArgHisThr, Extracellular, encoded by SLC15A1 or SLC15A2.
- H+ [extracellular space] + Arginyl-Leucyl-Phenylalanine [extracellular space] ⇌ H+ [cytosol] + Arginyl-Leucyl-Phenylalanine [cytosol]. Transport of ArgLeuPhe, Extracellular, encoded by SLC15A1 or SLC15A2.
- H+ [extracellular space] + Arginyl-Lysyl-Aspartate [extracellular space] ⇌ H+ [cytosol] + Arginyl-Lysyl-Aspartate [cytosol]. Transport of ArgLysAsp, Extracellular, encoded by SLC15A1 or SLC15A2.
- H+ [extracellular space] + Arginyl-Phenylalanine-Arginine [extracellular space] ⇌ H+ [cytosol] + Arginyl-Phenylalanine-Arginine [cytosol]. Transport of ArgPheArg, Extracellular, encoded by SLC15A1 or SLC15A2.
- H+ [extracellular space] + Arginyl-Prolyl-Methionine [extracellular space] ⇌ H+ [cytosol] + Arginyl-Prolyl-Methionine [cytosol]. Transport of ArgProMet, Extracellular, encoded by SLC15A1 or SLC15A2.
- H+ [extracellular space] + Arginyl-Prolyl-Threonine [extracellular space] ⇌ H+ [cytosol] + Arginyl-Prolyl-Threonine [cytosol]. Transport of ArgProThr, Extracellular, encoded by SLC15A1 or SLC15A2.
- H+ [extracellular space] + Arginyl-Seryl-Serine [extracellular space] ⇌ H+ [cytosol] + Arginyl-Seryl-Serine [cytosol]. Transport of ArgSerSer, Extracellular, encoded by SLC15A1 or SLC15A2.
- H+ [extracellular space] + Argtyrval [extracellular space] ⇌ H+ [cytosol] + Argtyrval [cytosol]. Transport of ArgtyrVal, Extracellular, encoded by SLC15A1 or SLC15A2.
- H+ [extracellular space] + Arginyl-Valyl-Cysteine [extracellular space] ⇌ H+ [cytosol] + Arginyl-Valyl-Cysteine [cytosol]. Transport of ArgValCys, Extracellular, encoded by SLC15A1 or SLC15A2.
- H+ [extracellular space] + Arginyl-Valyl-Tryptophan [extracellular space] ⇌ H+ [cytosol] + Arginyl-Valyl-Tryptophan [cytosol]. Transport of ArgValTrp, Extracellular, encoded by SLC15A1 or SLC15A2.
- H+ [extracellular space] + Asparaginyl-Asparaginyl-Arginine [extracellular space] ⇌ H+ [cytosol] + Asparaginyl-Asparaginyl-Arginine [cytosol]. Transport of AsnAsnArg, Extracellular, encoded by SLC15A1 or SLC15A2.
- H+ [extracellular space] + Asparaginyl-Cysteinyl-Cysteine [extracellular space] ⇌ H+ [cytosol] + Asparaginyl-Cysteinyl-Cysteine [cytosol]. Transport of AsnCysCys, Extracellular, encoded by SLC15A1 or SLC15A2.
- H+ [extracellular space] + Asparaginyl-Methionyl-Proline [extracellular space] ⇌ H+ [cytosol] + Asparaginyl-Methionyl-Proline [cytosol]. Transport of AsnMetPro, Extracellular, encoded by SLC15A1 or SLC15A2.
- H+ [extracellular space] + Asparaginyl-Phenylalanyl-Aspartate [extracellular space] ⇌ H+ [cytosol] + Asparaginyl-Phenylalanyl-Aspartate [cytosol]. Transport of AsnPheAsp, Extracellular, encoded by SLC15A1 or SLC15A2.
- H+ [extracellular space] + Asparaginyl-Phenylalanyl-Cysteine [extracellular space] ⇌ H+ [cytosol] + Asparaginyl-Phenylalanyl-Cysteine [cytosol]. Transport of AsnPheCys, Extracellular, encoded by SLC15A1 or SLC15A2.
- H+ [extracellular space] + Asparaginyl-Tyrosyl-Glycine [extracellular space] ⇌ H+ [cytosol] + Asparaginyl-Tyrosyl-Glycine [cytosol]. Transport of AsntyrGly, Extracellular, encoded by SLC15A1 or SLC15A2.
- H+ [extracellular space] + Asparaginyl-Tyrosyl-Phenylalanine [extracellular space] ⇌ H+ [cytosol] + Asparaginyl-Tyrosyl-Phenylalanine [cytosol]. Transport of AsntyrPhe, Extracellular, encoded by SLC15A1 or SLC15A2.
- H+ [extracellular space] + Asparaginyl-Tyrosyl-Threonine [extracellular space] ⇌ H+ [cytosol] + Asparaginyl-Tyrosyl-Threonine [cytosol]. Transport of AsntyrThr, Extracellular, encoded by SLC15A1 or SLC15A2.
- H+ [extracellular space] + Asparaginyl-Alanyl-Arginine [extracellular space] ⇌ H+ [cytosol] + Asparaginyl-Alanyl-Arginine [cytosol]. Transport of AspAlaArg, Extracellular, encoded by SLC15A1 or SLC15A2.
- H+ [extracellular space] + Aspartyl-Asparaginyl-Glutamate [extracellular space] ⇌ H+ [cytosol] + Aspartyl-Asparaginyl-Glutamate [cytosol]. Transport of AspAsnGlu, Extracellular, encoded by SLC15A1 or SLC15A2.
- H+ [extracellular space] + Aspartyl-Glutamate [extracellular space] ⇌ H+ [cytosol] + Aspartyl-Glutamate [cytosol]. Transport of AspGlu, Extracellular, encoded by SLC15A1 or SLC15A2.
- H+ [extracellular space] + Aspartyl-Glutamyl-Proline [extracellular space] ⇌ H+ [cytosol] + Aspartyl-Glutamyl-Proline [cytosol]. Transport of AspGluPro, Extracellular, encoded by SLC15A1 or SLC15A2.
- H+ [extracellular space] + Aspartyl-Glutamyl-Tryptophan [extracellular space] ⇌ H+ [cytosol] + Aspartyl-Glutamyl-Tryptophan [cytosol]. Transport of AspGluTrp, Extracellular, encoded by SLC15A1 or SLC15A2.
- H+ [extracellular space] + Aspartyl-Histidyl-Cysteine [extracellular space] ⇌ H+ [cytosol] + Aspartyl-Histidyl-Cysteine [cytosol]. Transport of AspHisCys, Extracellular, encoded by SLC15A1 or SLC15A2.
- H+ [extracellular space] + Aspartyl-Histidyl-Proline [extracellular space] ⇌ H+ [cytosol] + Aspartyl-Histidyl-Proline [cytosol]. Transport of AspHisPro, Extracellular, encoded by SLC15A1 or SLC15A2.
- H+ [extracellular space] + Aspartyl-Lysyl-Glutamate [extracellular space] ⇌ H+ [cytosol] + Aspartyl-Lysyl-Glutamate [cytosol]. Transport of AspLysGlu, Extracellular, encoded by SLC15A1 or SLC15A2.
- H+ [extracellular space] + Aspartyl-Lysyl-Histidine [extracellular space] ⇌ H+ [cytosol] + Aspartyl-Lysyl-Histidine [cytosol]. Transport of AspLysHis, Extracellular, encoded by SLC15A1 or SLC15A2.
- H+ [extracellular space] + Aspartyl-Methionyl-Aspartate [extracellular space] ⇌ H+ [cytosol] + Aspartyl-Methionyl-Aspartate [cytosol]. Transport of AspMetAsp, Extracellular, encoded by SLC15A1 or SLC15A2.
- H+ [extracellular space] + Aspartyl-Prolyl-Lysine [extracellular space] ⇌ H+ [cytosol] + Aspartyl-Prolyl-Lysine [cytosol]. Transport of AspProLys, Extracellular, encoded by SLC15A1 or SLC15A2.
- H+ [extracellular space] + Aspartyl-Valyl-Asparagine [extracellular space] ⇌ H+ [cytosol] + Aspartyl-Valyl-Asparagine [cytosol]. Transport of AspValAsn, Extracellular, encoded by SLC15A1 or SLC15A2.
- H+ [extracellular space] + Cystyl-Asparaginyl-Methionine [extracellular space] ⇌ H+ [cytosol] + Cystyl-Asparaginyl-Methionine [cytosol]. Transport of CysAsnMet, Extracellular, encoded by SLC15A1 or SLC15A2.
- H+ [extracellular space] + Cystyl-Aspartyl-Phenylalanine [extracellular space] ⇌ H+ [cytosol] + Cystyl-Aspartyl-Phenylalanine [cytosol]. Transport of CysAspPhe, Extracellular, encoded by SLC15A1 or SLC15A2.
- H+ [extracellular space] + Cystyl-Cysteine [extracellular space] ⇌ H+ [cytosol] + Cystyl-Cysteine [cytosol]. Transport of CysCys, Extracellular, encoded by SLC15A1 or SLC15A2.
- H+ [extracellular space] + Cystyl-Glutaminyl-Methionine [extracellular space] ⇌ H+ [cytosol] + Cystyl-Glutaminyl-Methionine [cytosol]. Transport of CysGlnMet, Extracellular, encoded by SLC15A1 or SLC15A2.
- H+ [extracellular space] + Cystyl-Glutamyl-Histidine [extracellular space] ⇌ H+ [cytosol] + Cystyl-Glutamyl-Histidine [cytosol]. Transport of CysGluHis, Extracellular, encoded by SLC15A1 or SLC15A2.
- H+ [extracellular space] + Cystyl-Glutamyl-Tryptophan [extracellular space] ⇌ H+ [cytosol] + Cystyl-Glutamyl-Tryptophan [cytosol]. Transport of CysGluTrp, Extracellular, encoded by SLC15A1 or SLC15A2.
- H+ [extracellular space] + Cystyl-Leucyl-Threonine [extracellular space] ⇌ H+ [cytosol] + Cystyl-Leucyl-Threonine [cytosol]. Transport of CysLeuThr, Extracellular, encoded by SLC15A1 or SLC15A2.
- H+ [extracellular space] + Cystyl-Seryl-Methionine [extracellular space] ⇌ H+ [cytosol] + Cystyl-Seryl-Methionine [cytosol]. Transport of CysSerMet, Extracellular, encoded by SLC15A1 or SLC15A2.
- H+ [extracellular space] + Cystyl-Tyrosyl-Asparagine [extracellular space] ⇌ H+ [cytosol] + Cystyl-Tyrosyl-Asparagine [cytosol]. Transport of CystyrAsn, Extracellular, encoded by SLC15A1 or SLC15A2.
- H+ [extracellular space] + Glutaminyl-Asparaginyl-Glutamine [extracellular space] ⇌ H+ [cytosol] + Glutaminyl-Asparaginyl-Glutamine [cytosol]. Transport of GlnAsnGln, Extracellular, encoded by SLC15A1 or SLC15A2.
- H+ [extracellular space] + Glutaminyl-Histidyl-Histidine [extracellular space] ⇌ H+ [cytosol] + Glutaminyl-Histidyl-Histidine [cytosol]. Transport of GlnHisHis, Extracellular, encoded by SLC15A1 or SLC15A2.
- H+ [extracellular space] + Glutaminyl-Histidyl-Lysine [extracellular space] ⇌ H+ [cytosol] + Glutaminyl-Histidyl-Lysine [cytosol]. Transport of GlnHisLys, Extracellular, encoded by SLC15A1 or SLC15A2.
- H+ [extracellular space] + Glutaminyl-Lysyl-Lysine [extracellular space] ⇌ H+ [cytosol] + Glutaminyl-Lysyl-Lysine [cytosol]. Transport of GlnLysLys, Extracellular, encoded by SLC15A1 or SLC15A2.
- H+ [extracellular space] + Glutaminyl-Lysyl-Tryptophan [extracellular space] ⇌ H+ [cytosol] + Glutaminyl-Lysyl-Tryptophan [cytosol]. Transport of GlnLysTrp, Extracellular, encoded by SLC15A1 or SLC15A2.
- H+ [extracellular space] + Glutaminyl-Prolyl-Glutamate [extracellular space] ⇌ H+ [cytosol] + Glutaminyl-Prolyl-Glutamate [cytosol]. Transport of GlnProGlu, Extracellular, encoded by SLC15A1 or SLC15A2.
- H+ [extracellular space] + Glutaminyl-Tryptophanyl-Glutamate [extracellular space] ⇌ H+ [cytosol] + Glutaminyl-Tryptophanyl-Glutamate [cytosol]. Transport of GlnTrpGlu, Extracellular, encoded by SLC15A1 or SLC15A2.
- H+ [extracellular space] + Glutaminyl-Tyrosyl-Leucine [extracellular space] ⇌ H+ [cytosol] + Glutaminyl-Tyrosyl-Leucine [cytosol]. Transport of GlntyrLeu, Extracellular, encoded by SLC15A1 or SLC15A2.
- H+ [extracellular space] + Glutaminyl-Arginyl-Leucine [extracellular space] ⇌ H+ [cytosol] + Glutaminyl-Arginyl-Leucine [cytosol]. Transport of GluArgLeu, Extracellular, encoded by SLC15A1 or SLC15A2.
- H+ [extracellular space] + Glutaminyl-Asparaginyl-Leucine [extracellular space] ⇌ H+ [cytosol] + Glutaminyl-Asparaginyl-Leucine [cytosol]. Transport of GluAsnLeu, Extracellular, encoded by SLC15A1 or SLC15A2.
- H+ [extracellular space] + Glutamyl-Glutamate [extracellular space] ⇌ H+ [cytosol] + Glutamyl-Glutamate [cytosol]. Transport of GluGlu, Extracellular, encoded by SLC15A1 or SLC15A2.
- H+ [extracellular space] + Glutamyl-Isoleucyl-Lysine [extracellular space] ⇌ H+ [cytosol] + Glutamyl-Isoleucyl-Lysine [cytosol]. Transport of GluIleLys, Extracellular, encoded by SLC15A1 or SLC15A2.
- H+ [extracellular space] + Glutamyl-Leucine [extracellular space] ⇌ H+ [cytosol] + Glutamyl-Leucine [cytosol]. Transport of GluLeu, Extracellular, encoded by SLC15A1 or SLC15A2.
- H+ [extracellular space] + Glutamyl-Methionine [extracellular space] ⇌ H+ [cytosol] + Glutamyl-Methionine [cytosol]. Transport of GluMet, Extracellular, encoded by SLC15A1 or SLC15A2.
- H+ [extracellular space] + Glutamyl-Methioninyl-Histidine [extracellular space] ⇌ H+ [cytosol] + Glutamyl-Methioninyl-Histidine [cytosol]. Transport of GluMetHis, Extracellular, encoded by SLC15A1 or SLC15A2.
- H+ [extracellular space] + Glutamyl-Threonine [extracellular space] ⇌ H+ [cytosol] + Glutamyl-Threonine [cytosol]. Transport of GluThr, Extracellular, encoded by SLC15A1 or SLC15A2.
- H+ [extracellular space] + Glutamyl-Threonyl-Lysine [extracellular space] ⇌ H+ [cytosol] + Glutamyl-Threonyl-Lysine [cytosol]. Transport of GluThrLys, Extracellular, encoded by SLC15A1 or SLC15A2.
- H+ [extracellular space] + Glutamyl-Tryptophanyl-Alanine [extracellular space] ⇌ H+ [cytosol] + Glutamyl-Tryptophanyl-Alanine [cytosol]. Transport of GluTrpAla, Extracellular, encoded by SLC15A1 or SLC15A2.
- H+ [extracellular space] + Glycyl-Histidyl-Asparagine [extracellular space] ⇌ H+ [cytosol] + Glycyl-Histidyl-Asparagine [cytosol]. Transport of GlyHisAsn, Extracellular, encoded by SLC15A1 or SLC15A2.
- H+ [extracellular space] + Glycyl-Histidyl-Lysine [extracellular space] ⇌ H+ [cytosol] + Glycyl-Histidyl-Lysine [cytosol]. Transport of GlyHisLys, Extracellular, encoded by SLC15A1 or SLC15A2.
- H+ [extracellular space] + Glycyl-Lysyl-Cysteine [extracellular space] ⇌ H+ [cytosol] + Glycyl-Lysyl-Cysteine [cytosol]. Transport of GlyLysCys, Extracellular, encoded by SLC15A1 or SLC15A2.
- H+ [extracellular space] + Glycyl-Lysyl-Phenylalanine [extracellular space] ⇌ H+ [cytosol] + Glycyl-Lysyl-Phenylalanine [cytosol]. Transport of GlyLysPhe, Extracellular, encoded by SLC15A1 or SLC15A2.
- H+ [extracellular space] + Glycyl-Tyrosyl-Lysine [extracellular space] ⇌ H+ [cytosol] + Glycyl-Tyrosyl-Lysine [cytosol]. Transport of GlytyrLys, Extracellular, encoded by SLC15A1 or SLC15A2.
- H+ [extracellular space] + Glycyl-Valyl-Histidine [extracellular space] ⇌ H+ [cytosol] + Glycyl-Valyl-Histidine [cytosol]. Transport of GlyValHis, Extracellular, encoded by SLC15A1 or SLC15A2.
- H+ [extracellular space] + Histidyl-Arginyl-Cysteine [extracellular space] ⇌ H+ [cytosol] + Histidyl-Arginyl-Cysteine [cytosol]. Transport of HisArgCys, Extracellular, encoded by SLC15A1 or SLC15A2.
- H+ [extracellular space] + Histidyl-Arginyl-Serine [extracellular space] ⇌ H+ [cytosol] + Histidyl-Arginyl-Serine [cytosol]. Transport of HisArgSer, Extracellular, encoded by SLC15A1 or SLC15A2.
- H+ [extracellular space] + Histidyl-Aspartate [extracellular space] ⇌ H+ [cytosol] + Histidyl-Aspartate [cytosol]. Transport of HisAsp, Extracellular, encoded by SLC15A1 or SLC15A2.
- H+ [extracellular space] + Histidyl-Cystyl-Cysteine [extracellular space] ⇌ H+ [cytosol] + Histidyl-Cystyl-Cysteine [cytosol]. Transport of HisCysCys, Extracellular, encoded by SLC15A1 or SLC15A2.
- H+ [extracellular space] + Histidyl-Glutaminyl-Alanine [extracellular space] ⇌ H+ [cytosol] + Histidyl-Glutaminyl-Alanine [cytosol]. Transport of HisGlnAla, Extracellular, encoded by SLC15A1 or SLC15A2.
- H+ [extracellular space] + Histidyl-Glutamate [extracellular space] ⇌ H+ [cytosol] + Histidyl-Glutamate [cytosol]. Transport of HisGlu, Extracellular, encoded by SLC15A1 or SLC15A2.
- H+ [extracellular space] + Histidyl-Glutamyl-Glutamine [extracellular space] ⇌ H+ [cytosol] + Histidyl-Glutamyl-Glutamine [cytosol]. Transport of HisGluGln, Extracellular, encoded by SLC15A1 or SLC15A2.
- H+ [extracellular space] + Histidyl-Lysyl-Lysine [extracellular space] ⇌ H+ [cytosol] + Histidyl-Lysyl-Lysine [cytosol]. Transport of HisGlyLys, Extracellular, encoded by SLC15A1 or SLC15A2.
- H+ [extracellular space] + Histidyl-Histidyl-Lysine [extracellular space] ⇌ H+ [cytosol] + Histidyl-Histidyl-Lysine [cytosol]. Transport of HisHisLys, Extracellular, encoded by SLC15A1 or SLC15A2.
- H+ [extracellular space] + Histidyl-Lysyl-Alanine [extracellular space] ⇌ H+ [cytosol] + Histidyl-Lysyl-Alanine [cytosol]. Transport of HisLysAla, Extracellular, encoded by SLC15A1 or SLC15A2.
- H+ [extracellular space] + Histidyl-Lysyl-Glutamate [extracellular space] ⇌ H+ [cytosol] + Histidyl-Lysyl-Glutamate [cytosol]. Transport of HisLysGlu, Extracellular, encoded by SLC15A1 or SLC15A2.
- H+ [extracellular space] + Histidyl-Lysyl-Isoleucine [extracellular space] ⇌ H+ [cytosol] + Histidyl-Lysyl-Isoleucine [cytosol]. Transport of HisLysIle, Extracellular, encoded by SLC15A1 or SLC15A2.
- H+ [extracellular space] + Histidyl-Lysyl-Threonine [extracellular space] ⇌ H+ [cytosol] + Histidyl-Lysyl-Threonine [cytosol]. Transport of HisLysThr, Extracellular, encoded by SLC15A1 or SLC15A2.
- H+ [extracellular space] + Histidyl-Lysyl-Valine [extracellular space] ⇌ H+ [cytosol] + Histidyl-Lysyl-Valine [cytosol]. Transport of HisLysVal, Extracellular, encoded by SLC15A1 or SLC15A2.
- H+ [extracellular space] + Histidyl-Methionine [extracellular space] ⇌ H+ [cytosol] + Histidyl-Methionine [cytosol]. Transport of HisMet, Extracellular, encoded by SLC15A1 or SLC15A2.
- H+ [extracellular space] + Histidyl-Methionyl-Glutamine [extracellular space] ⇌ H+ [cytosol] + Histidyl-Methionyl-Glutamine [cytosol]. Transport of HisMetGln, Extracellular, encoded by SLC15A1 or SLC15A2.
- H+ [extracellular space] + Histidyl-Phenylalanyl-Arginine [extracellular space] ⇌ H+ [cytosol] + Histidyl-Phenylalanyl-Arginine [cytosol]. Transport of HisPheArg, Extracellular, encoded by SLC15A1 or SLC15A2.
- H+ [extracellular space] + Histidyl-Prolyl-Lysine [extracellular space] ⇌ H+ [cytosol] + Histidyl-Prolyl-Lysine [cytosol]. Transport of HisProLys, Extracellular, encoded by SLC15A1 or SLC15A2.
- H+ [extracellular space] + Histidyl-Tryptophanyl-Histidine [extracellular space] ⇌ H+ [cytosol] + Histidyl-Tryptophanyl-Histidine [cytosol]. Transport of HisTrpHis, Extracellular, encoded by SLC15A1 or SLC15A2.
- H+ [extracellular space] + Isoleucyl-Arginyl-Isoleucine [extracellular space] ⇌ H+ [cytosol] + Isoleucyl-Arginyl-Isoleucine [cytosol]. Transport of IleArgIle, Extracellular, encoded by SLC15A1 or SLC15A2.
- H+ [extracellular space] + Isoleucyl-Asparaginyl-Histidine [extracellular space] ⇌ H+ [cytosol] + Isoleucyl-Asparaginyl-Histidine [cytosol]. Transport of IleAsnHis, Extracellular, encoded by SLC15A1 or SLC15A2.
- H+ [extracellular space] + Isolecyl-Aspartate [extracellular space] ⇌ H+ [cytosol] + Isolecyl-Aspartate [cytosol]. Transport of IleAsp, Extracellular, encoded by SLC15A1 or SLC15A2.
- H+ [extracellular space] + Isolecyl-Glutaminyl-Glutamate [extracellular space] ⇌ H+ [cytosol] + Isolecyl-Glutaminyl-Glutamate [cytosol]. Transport of IleGlnGlu, Extracellular, encoded by SLC15A1 or SLC15A2.
- H+ [extracellular space] + Isolecyl-Glycyl-Arginine [extracellular space] ⇌ H+ [cytosol] + Isolecyl-Glycyl-Arginine [cytosol]. Transport of IleGlyArg, Extracellular, encoded by SLC15A1 or SLC15A2.
- H+ [extracellular space] + Isolecyl-Prolyl-Lysine [extracellular space] ⇌ H+ [cytosol] + Isolecyl-Prolyl-Lysine [cytosol]. Transport of IleProLys, Extracellular, encoded by SLC15A1 or SLC15A2.
- H+ [extracellular space] + Isolecyl-Seryl-Arginine [extracellular space] ⇌ H+ [cytosol] + Isolecyl-Seryl-Arginine [cytosol]. Transport of IleSerArg, Extracellular, encoded by SLC15A1 or SLC15A2.
- H+ [extracellular space] + Isolecyl-Tryptophanyl-Tyrosine [extracellular space] ⇌ H+ [cytosol] + Isolecyl-Tryptophanyl-Tyrosine [cytosol]. Transport of IleTrptyr, Extracellular, encoded by SLC15A1 or SLC15A2.
- H+ [extracellular space] + Leucyl-Alanyl-Arginine [extracellular space] ⇌ H+ [cytosol] + Leucyl-Alanyl-Arginine [cytosol]. Transport of LeuAlaArg, Extracellular, encoded by SLC15A1 or SLC15A2.
- H+ [extracellular space] + Leucyl-Asparaginyl-Aspartate [extracellular space] ⇌ H+ [cytosol] + Leucyl-Asparaginyl-Aspartate [cytosol]. Transport of LeuAsnAsp, Extracellular, encoded by SLC15A1 or SLC15A2.
- H+ [extracellular space] + Leucyl-Aspartyl-Lysine [extracellular space] ⇌ H+ [cytosol] + Leucyl-Aspartyl-Lysine [cytosol]. Transport of LeuAspLys, Extracellular, encoded by SLC15A1 or SLC15A2.
- H+ [extracellular space] + Leucyl-Leucyl-Tryptophan [extracellular space] ⇌ H+ [cytosol] + Leucyl-Leucyl-Tryptophan [cytosol]. Transport of LeuLeuTrp, Extracellular, encoded by SLC15A1 or SLC15A2.
- H+ [extracellular space] + Leucyl-Proline [extracellular space] ⇌ H+ [cytosol] + Leucyl-Proline [cytosol]. Transport of LeuPro, Extracellular, encoded by SLC15A1 or SLC15A2.
- H+ [extracellular space] + Leucyl-Prolyl-Arginine [extracellular space] ⇌ H+ [cytosol] + Leucyl-Prolyl-Arginine [cytosol]. Transport of LeuProArg, Extracellular, encoded by SLC15A1 or SLC15A2.
- H+ [extracellular space] + Leucyl-Seryl-Tryptophan [extracellular space] ⇌ H+ [cytosol] + Leucyl-Seryl-Tryptophan [cytosol]. Transport of LeuSerTrp, Extracellular, encoded by SLC15A1 or SLC15A2.
- H+ [extracellular space] + Leucyl-Tryptophan [extracellular space] ⇌ H+ [cytosol] + Leucyl-Tryptophan [cytosol]. Transport of LeuTrp, Extracellular, encoded by SLC15A1 or SLC15A2.
- H+ [extracellular space] + Leucyl-Tryptophanyl-Arginine [extracellular space] ⇌ H+ [cytosol] + Leucyl-Tryptophanyl-Arginine [cytosol]. Transport of LeuTrpArg, Extracellular, encoded by SLC15A1 or SLC15A2.
- H+ [extracellular space] + Leucyl-Tyrosyl-Tyrosine [extracellular space] ⇌ H+ [cytosol] + Leucyl-Tyrosyl-Tyrosine [cytosol]. Transport of Leutyrtyr, Extracellular, encoded by SLC15A1 or SLC15A2.
- H+ [extracellular space] + Leucyl-Valine [extracellular space] ⇌ H+ [cytosol] + Leucyl-Valine [cytosol]. Transport of LeuVal, Extracellular, encoded by SLC15A1 or SLC15A2.
- H+ [extracellular space] + Lysyl-Arginyl-Leucine [extracellular space] ⇌ H+ [cytosol] + Lysyl-Arginyl-Leucine [cytosol]. Transport of LysArgLeu, Extracellular, encoded by SLC15A1 or SLC15A2.
- H+ [extracellular space] + Lysyl-Cysteinyl-Histidine [extracellular space] ⇌ H+ [cytosol] + Lysyl-Cysteinyl-Histidine [cytosol]. Transport of LysCysHis, Extracellular, encoded by SLC15A1 or SLC15A2.
- H+ [extracellular space] + Lysyl-Glutaminyl-Phenylalanine [extracellular space] ⇌ H+ [cytosol] + Lysyl-Glutaminyl-Phenylalanine [cytosol]. Transport of LysGlnPhe, Extracellular, encoded by SLC15A1 or SLC15A2.
- H+ [extracellular space] + Lysyl-Glutamyl-Glutamate [extracellular space] ⇌ H+ [cytosol] + Lysyl-Glutamyl-Glutamate [cytosol]. Transport of LysGluGlu, Extracellular, encoded by SLC15A1 or SLC15A2.
- H+ [extracellular space] + Lysyl-Lysyl-Lysine [extracellular space] ⇌ H+ [cytosol] + Lysyl-Lysyl-Lysine [cytosol]. Transport of LysLysLys, Extracellular, encoded by SLC15A1 or SLC15A2.
- H+ [extracellular space] + Lysyl-Phenylalanyl-Isoleucine [extracellular space] ⇌ H+ [cytosol] + Lysyl-Phenylalanyl-Isoleucine [cytosol]. Transport of LysPheIle, Extracellular, encoded by SLC15A1 or SLC15A2.
- H+ [extracellular space] + Lysyl-Tryptophanyl-Arginine [extracellular space] ⇌ H+ [cytosol] + Lysyl-Tryptophanyl-Arginine [cytosol]. Transport of LysTrpArg, Extracellular, encoded by SLC15A1 or SLC15A2.
- H+ [extracellular space] + Lysyl-Tyrosyl-Isoleucine [extracellular space] ⇌ H+ [cytosol] + Lysyl-Tyrosyl-Isoleucine [cytosol]. Transport of LystyrIle, Extracellular, encoded by SLC15A1 or SLC15A2.
- H+ [extracellular space] + Lysyl-Valyl-Phenylalanine [extracellular space] ⇌ H+ [cytosol] + Lysyl-Valyl-Phenylalanine [cytosol]. Transport of LysValPhe, Extracellular, encoded by SLC15A1 or SLC15A2.
- H+ [extracellular space] + Lysyl-Valyl-Tryptophan [extracellular space] ⇌ H+ [cytosol] + Lysyl-Valyl-Tryptophan [cytosol]. Transport of LysValTrp, Extracellular, encoded by SLC15A1 or SLC15A2.
- H+ [extracellular space] + Methionyl-Arginyl-Leucine [extracellular space] ⇌ H+ [cytosol] + Methionyl-Arginyl-Leucine [cytosol]. Transport of MetArgLeu, Extracellular, encoded by SLC15A1 or SLC15A2.
- H+ [extracellular space] + Methionyl-Asparaginyl-Tyrosine [extracellular space] ⇌ H+ [cytosol] + Methionyl-Asparaginyl-Tyrosine [cytosol]. Transport of MetAsntyr, Extracellular, encoded by SLC15A1 or SLC15A2.
- H+ [extracellular space] + Methionyl-Glutaminyl-Tyrosine [extracellular space] ⇌ H+ [cytosol] + Methionyl-Glutaminyl-Tyrosine [cytosol]. Transport of MetGlntyr, Extracellular, encoded by SLC15A1 or SLC15A2.
- H+ [extracellular space] + Methionyl-Glycyl-Arginine [extracellular space] ⇌ H+ [cytosol] + Methionyl-Glycyl-Arginine [cytosol]. Transport of MetGlyArg, Extracellular, encoded by SLC15A1 or SLC15A2.
- H+ [extracellular space] + Methionyl-Histidyl-Lysine [extracellular space] ⇌ H+ [cytosol] + Methionyl-Histidyl-Lysine [cytosol]. Transport of MetHisLys, Extracellular, encoded by SLC15A1 or SLC15A2.
- H+ [extracellular space] + Methionyl-Methionyl-Isoleucine [extracellular space] ⇌ H+ [cytosol] + Methionyl-Methionyl-Isoleucine [cytosol]. Transport of MetMetIle, Extracellular, encoded by SLC15A1 or SLC15A2.
- H+ [extracellular space] + Methionyl-Phenylalanyl-Arginine [extracellular space] ⇌ H+ [cytosol] + Methionyl-Phenylalanyl-Arginine [cytosol]. Transport of MetPheArg, Extracellular, encoded by SLC15A1 or SLC15A2.
- H+ [extracellular space] + Methionyl-Tryptophanyl-Phenylalanine [extracellular space] ⇌ H+ [cytosol] + Methionyl-Tryptophanyl-Phenylalanine [cytosol]. Transport of MetTrpPhe, Extracellular, encoded by SLC15A1 or SLC15A2.
- H+ [extracellular space] + Phenylalanyl-Asparaginyl-Methionine [extracellular space] ⇌ H+ [cytosol] + Phenylalanyl-Asparaginyl-Methionine [cytosol]. Transport of PheAsnMet, Extracellular, encoded by SLC15A1 or SLC15A2.
- H+ [extracellular space] + Phenylalanyl-Aspartate [extracellular space] ⇌ H+ [cytosol] + Phenylalanyl-Aspartate [cytosol]. Transport of PheAsp, Extracellular, encoded by SLC15A1 or SLC15A2.
- H+ [extracellular space] + Phenylalanyl-Glutaminyl-Phenylalanine [extracellular space] ⇌ H+ [cytosol] + Phenylalanyl-Glutaminyl-Phenylalanine [cytosol]. Transport of PheGlnPhe, Extracellular, encoded by SLC15A1 or SLC15A2.
- H+ [extracellular space] + Phenylalanyl-Leucine [extracellular space] ⇌ H+ [cytosol] + Phenylalanyl-Leucine [cytosol]. Transport of PheLeu, Extracellular, encoded by SLC15A1 or SLC15A2.
- H+ [extracellular space] + Phenylalanyl-Leucyl-Aspartate [extracellular space] ⇌ H+ [cytosol] + Phenylalanyl-Leucyl-Aspartate [cytosol]. Transport of PheLeuAsp, Extracellular, encoded by SLC15A1 or SLC15A2.
- H+ [extracellular space] + Phenylalanyl-Leucyl-Histidine [extracellular space] ⇌ H+ [cytosol] + Phenylalanyl-Leucyl-Histidine [cytosol]. Transport of PheLeuHis, Extracellular, encoded by SLC15A1 or SLC15A2.
- H+ [extracellular space] + Phenylalanyl-Lysyl-Alanine [extracellular space] ⇌ H+ [cytosol] + Phenylalanyl-Lysyl-Alanine [cytosol]. Transport of PheLysAla, Extracellular, encoded by SLC15A1 or SLC15A2.
- H+ [extracellular space] + Phenylalanyl-Lysyl-Proline [extracellular space] ⇌ H+ [cytosol] + Phenylalanyl-Lysyl-Proline [cytosol]. Transport of PheLysPro, Extracellular, encoded by SLC15A1 or SLC15A2.
- H+ [extracellular space] + Phenylalanyl-Phenylalanine [extracellular space] ⇌ H+ [cytosol] + Phenylalanyl-Phenylalanine [cytosol]. Transport of PhePhe, Extracellular, encoded by SLC15A1 or SLC15A2.
- H+ [extracellular space] + Phenylalanyl-Phenylalaninyl-Asparagine [extracellular space] ⇌ H+ [cytosol] + Phenylalanyl-Phenylalaninyl-Asparagine [cytosol]. Transport of PhePheAsn, Extracellular, encoded by SLC15A1 or SLC15A2.
- H+ [extracellular space] + Phenylalanyl-Phenylalaninyl-Threonine [extracellular space] ⇌ H+ [cytosol] + Phenylalanyl-Phenylalaninyl-Threonine [cytosol]. Transport of PhePheThr, Extracellular, encoded by SLC15A1 or SLC15A2.
- H+ [extracellular space] + Phenylalanyl-Prolyl-Arginine [extracellular space] ⇌ H+ [cytosol] + Phenylalanyl-Prolyl-Arginine [cytosol]. Transport of PheProArg, Extracellular, encoded by SLC15A1 or SLC15A2.
- H+ [extracellular space] + Phenylalanyl-Seryl-Tryptophan [extracellular space] ⇌ H+ [cytosol] + Phenylalanyl-Seryl-Tryptophan [cytosol]. Transport of PheSerTrp, Extracellular, encoded by SLC15A1 or SLC15A2.
- H+ [extracellular space] + Phenylalanyl-Threonyl-Lysine [extracellular space] ⇌ H+ [cytosol] + Phenylalanyl-Threonyl-Lysine [cytosol]. Transport of PheThrLys, Extracellular, encoded by SLC15A1 or SLC15A2.
- H+ [extracellular space] + Phenylalanyl-Tryptophanyl-Leucine [extracellular space] ⇌ H+ [cytosol] + Phenylalanyl-Tryptophanyl-Leucine [cytosol]. Transport of PheTrpLeu, Extracellular, encoded by SLC15A1 or SLC15A2.
- H+ [extracellular space] + Phenylalanyl-Tyrosine [extracellular space] ⇌ H+ [cytosol] + Phenylalanyl-Tyrosine [cytosol]. Transport of Phetyr, Extracellular, encoded by SLC15A1 or SLC15A2.
- H+ [extracellular space] + Phenylalanyl-Tyrosinyl-Glutamine [extracellular space] ⇌ H+ [cytosol] + Phenylalanyl-Tyrosinyl-Glutamine [cytosol]. Transport of PhetyrGln, Extracellular, encoded by SLC15A1 or SLC15A2.
- H+ [extracellular space] + Phenylalanyl-Tyrosinyl-Lysine [extracellular space] ⇌ H+ [cytosol] + Phenylalanyl-Tyrosinyl-Lysine [cytosol]. Transport of PhetyrLys, Extracellular, encoded by SLC15A1 or SLC15A2.
- H+ [extracellular space] + Prolyl-Arginyl-Aspartate [extracellular space] ⇌ H+ [cytosol] + Prolyl-Arginyl-Aspartate [cytosol]. Transport of ProArgAsp, Extracellular, encoded by SLC15A1 or SLC15A2.
- H+ [extracellular space] + Prolyl-Arginyl-Cysteine [extracellular space] ⇌ H+ [cytosol] + Prolyl-Arginyl-Cysteine [cytosol]. Transport of ProArgCys, Extracellular, encoded by SLC15A1 or SLC15A2.
- H+ [extracellular space] + Prolyl-Asparaginyl-Cysteine [extracellular space] ⇌ H+ [cytosol] + Prolyl-Asparaginyl-Cysteine [cytosol]. Transport of ProAsnCys, Extracellular, encoded by SLC15A1 or SLC15A2.
- H+ [extracellular space] + Prolyl-Cysteine [extracellular space] ⇌ H+ [cytosol] + Prolyl-Cysteine [cytosol]. Transport of ProCys, Extracellular, encoded by SLC15A1 or SLC15A2.
- H+ [extracellular space] + Prolyl-Glutaminyl-Proline [extracellular space] ⇌ H+ [cytosol] + Prolyl-Glutaminyl-Proline [cytosol]. Transport of ProGlnPro, Extracellular, encoded by SLC15A1 or SLC15A2.
- H+ [extracellular space] + Prolyl-Glutamatsyl-Lysine [extracellular space] ⇌ H+ [cytosol] + Prolyl-Glutamatsyl-Lysine [cytosol]. Transport of ProGluLys, Extracellular, encoded by SLC15A1 or SLC15A2.
- H+ [extracellular space] + Prolyl-Histidine [extracellular space] ⇌ H+ [cytosol] + Prolyl-Histidine [cytosol]. Transport of ProHis, Extracellular, encoded by SLC15A1 or SLC15A2.
- H+ [extracellular space] + Prolyl-Histidyl-Tyrosine [extracellular space] ⇌ H+ [cytosol] + Prolyl-Histidyl-Tyrosine [cytosol]. Transport of ProHistyr, Extracellular, encoded by SLC15A1 or SLC15A2.
- H+ [extracellular space] + Prolyl-Leucyl-Arginine [extracellular space] ⇌ H+ [cytosol] + Prolyl-Leucyl-Arginine [cytosol]. Transport of ProLeuArg, Extracellular, encoded by SLC15A1 or SLC15A2.
- H+ [extracellular space] + Prolyl-Lysyl-Proline [extracellular space] ⇌ H+ [cytosol] + Prolyl-Lysyl-Proline [cytosol]. Transport of ProLysPro, Extracellular, encoded by SLC15A1 or SLC15A2.
- H+ [extracellular space] + Prolyl-Phenylalanine [extracellular space] ⇌ H+ [cytosol] + Prolyl-Phenylalanine [cytosol]. Transport of ProPhe, Extracellular, encoded by SLC15A1 or SLC15A2.
- H+ [extracellular space] + Prolyl-Prolyl-Arginine [extracellular space] ⇌ H+ [cytosol] + Prolyl-Prolyl-Arginine [cytosol]. Transport of ProProArg, Extracellular, encoded by SLC15A1 or SLC15A2.
- H+ [extracellular space] + Prolyl-Prolyl-Proline [extracellular space] ⇌ H+ [cytosol] + Prolyl-Prolyl-Proline [cytosol]. Transport of ProProPro, Extracellular, encoded by SLC15A1 or SLC15A2.
- H+ [extracellular space] + Prolyl-Tryptophanyl-Lysine [extracellular space] ⇌ H+ [cytosol] + Prolyl-Tryptophanyl-Lysine [cytosol]. Transport of ProTrpLys, Extracellular, encoded by SLC15A1 or SLC15A2.
- H+ [extracellular space] + Prolyl-Tryptophanyl-Threonine [extracellular space] ⇌ H+ [cytosol] + Prolyl-Tryptophanyl-Threonine [cytosol]. Transport of ProTrpThr, Extracellular, encoded by SLC15A1 or SLC15A2.
- H+ [extracellular space] + Prolyl-Valyl-Glutamine [extracellular space] ⇌ H+ [cytosol] + Prolyl-Valyl-Glutamine [cytosol]. Transport of ProValGln, Extracellular, encoded by SLC15A1 or SLC15A2.
- H+ [extracellular space] + Seryl-Arginyl-Alanine [extracellular space] ⇌ H+ [cytosol] + Seryl-Arginyl-Alanine [cytosol]. Transport of SerArgAla, Extracellular, encoded by SLC15A1 or SLC15A2.
- H+ [extracellular space] + Seryl-Arginyl-Tryptophan [extracellular space] ⇌ H+ [cytosol] + Seryl-Arginyl-Tryptophan [cytosol]. Transport of SerArgTrp, Extracellular, encoded by SLC15A1 or SLC15A2.
- H+ [extracellular space] + Seryl-Cysteinyl-Arginine [extracellular space] ⇌ H+ [cytosol] + Seryl-Cysteinyl-Arginine [cytosol]. Transport of SerCysArg, Extracellular, encoded by SLC15A1 or SLC15A2.
- H+ [extracellular space] + Seryl-Glycyl-Glutamate [extracellular space] ⇌ H+ [cytosol] + Seryl-Glycyl-Glutamate [cytosol]. Transport of SerGlyGlu, Extracellular, encoded by SLC15A1 or SLC15A2.
- H+ [extracellular space] + Seryl-Lysyl-Histidine [extracellular space] ⇌ H+ [cytosol] + Seryl-Lysyl-Histidine [cytosol]. Transport of SerLysHis, Extracellular, encoded by SLC15A1 or SLC15A2.
- H+ [extracellular space] + Seryl-Phenylalanyl-Lysine [extracellular space] ⇌ H+ [cytosol] + Seryl-Phenylalanyl-Lysine [cytosol]. Transport of SerPheLys, Extracellular, encoded by SLC15A1 or SLC15A2.
- H+ [extracellular space] + Seryl-Tryptophanyl-Histidine [extracellular space] ⇌ H+ [cytosol] + Seryl-Tryptophanyl-Histidine [cytosol]. Transport of SerTrpHis, Extracellular, encoded by SLC15A1 or SLC15A2.
- H+ [extracellular space] + Threonyl-Arginyl-Tyrosine [extracellular space] ⇌ H+ [cytosol] + Threonyl-Arginyl-Tyrosine [cytosol]. Transport of ThrArgtyr, Extracellular, encoded by SLC15A1 or SLC15A2.
- H+ [extracellular space] + Threonyl-Asparaginyl-Tyrosine [extracellular space] ⇌ H+ [cytosol] + Threonyl-Asparaginyl-Tyrosine [cytosol]. Transport of ThrAsntyr, Extracellular, encoded by SLC15A1 or SLC15A2.
- H+ [extracellular space] + Threonyl-Glutaminyl-Glutamate [extracellular space] ⇌ H+ [cytosol] + Threonyl-Glutaminyl-Glutamate [cytosol]. Transport of ThrGlnGlu, Extracellular, encoded by SLC15A1 or SLC15A2.
- H+ [extracellular space] + Threonyl-Glutaminyl-Tyrosine [extracellular space] ⇌ H+ [cytosol] + Threonyl-Glutaminyl-Tyrosine [cytosol]. Transport of ThrGlntyr, Extracellular, encoded by SLC15A1 or SLC15A2.
- H+ [extracellular space] + Threonyl-Histidinyl-Histidine [extracellular space] ⇌ H+ [cytosol] + Threonyl-Histidinyl-Histidine [cytosol]. Transport of ThrHisHis, Extracellular, encoded by SLC15A1 or SLC15A2.
- H+ [extracellular space] + Threonyl-Isoleucyl-Arginine [extracellular space] ⇌ H+ [cytosol] + Threonyl-Isoleucyl-Arginine [cytosol]. Transport of ThrIleArg, Extracellular, encoded by SLC15A1 or SLC15A2.
- H+ [extracellular space] + Threonyl-Methionyl-Arginine [extracellular space] ⇌ H+ [cytosol] + Threonyl-Methionyl-Arginine [cytosol]. Transport of ThrMetArg, Extracellular, encoded by SLC15A1 or SLC15A2.
- H+ [extracellular space] + Threonyl-Phenylalanyl-Arginine [extracellular space] ⇌ H+ [cytosol] + Threonyl-Phenylalanyl-Arginine [cytosol]. Transport of ThrPheArg, Extracellular, encoded by SLC15A1 or SLC15A2.
- H+ [extracellular space] + Threonyl-Seryl-Arginine [extracellular space] ⇌ H+ [cytosol] + Threonyl-Seryl-Arginine [cytosol]. Transport of ThrSerArg, Extracellular, encoded by SLC15A1 or SLC15A2.
- H+ [extracellular space] + Threonyl-Threonyl-Arginine [extracellular space] ⇌ H+ [cytosol] + Threonyl-Threonyl-Arginine [cytosol]. Transport of ThrThrArg, Extracellular, encoded by SLC15A1 or SLC15A2.
- H+ [extracellular space] + Threonyl-Tyrosyl-Methionine [extracellular space] ⇌ H+ [cytosol] + Threonyl-Tyrosyl-Methionine [cytosol]. Transport of ThrtyrMet, Extracellular, encoded by SLC15A1 or SLC15A2.
- H+ [extracellular space] + Tryptophanyl-Alanyl-Proline [extracellular space] ⇌ H+ [cytosol] + Tryptophanyl-Alanyl-Proline [cytosol]. Transport of TrpAlaPro, Extracellular, encoded by SLC15A1 or SLC15A2.
- H+ [extracellular space] + Tryptophanyl-Arginyl-Alanine [extracellular space] ⇌ H+ [cytosol] + Tryptophanyl-Arginyl-Alanine [cytosol]. Transport of TrpArgAla, Extracellular, encoded by SLC15A1 or SLC15A2.
- H+ [extracellular space] + Tryptophanyl-Aspartyl-Aspartate [extracellular space] ⇌ H+ [cytosol] + Tryptophanyl-Aspartyl-Aspartate [cytosol]. Transport of TrpAspAsp, Extracellular, encoded by SLC15A1 or SLC15A2.
- H+ [extracellular space] + Tryptophanyl-Glutaminyl-Glutamine [extracellular space] ⇌ H+ [cytosol] + Tryptophanyl-Glutaminyl-Glutamine [cytosol]. Transport of TrpGlnGln, Extracellular, encoded by SLC15A1 or SLC15A2.
- H+ [extracellular space] + Tryptophanyl-Glutamyl-Glycine [extracellular space] ⇌ H+ [cytosol] + Tryptophanyl-Glutamyl-Glycine [cytosol]. Transport of TrpGluGly, Extracellular, encoded by SLC15A1 or SLC15A2.
- H+ [extracellular space] + Tryptophanyl-Glutamyl-Leucine [extracellular space] ⇌ H+ [cytosol] + Tryptophanyl-Glutamyl-Leucine [cytosol]. Transport of TrpGluLeu, Extracellular, encoded by SLC15A1 or SLC15A2.
- H+ [extracellular space] + Tryptophanyl-Glutamyl-Proline [extracellular space] ⇌ H+ [cytosol] + Tryptophanyl-Glutamyl-Proline [cytosol]. Transport of TrpGluPro, Extracellular, encoded by SLC15A1 or SLC15A2.
- H+ [extracellular space] + Tryptophanyl-Glutamyl-Tyrosine [extracellular space] ⇌ H+ [cytosol] + Tryptophanyl-Glutamyl-Tyrosine [cytosol]. Transport of TrpGlutyr, Extracellular, encoded by SLC15A1 or SLC15A2.
- H+ [extracellular space] + Tryptophanyl-Glycyl-Leucine [extracellular space] ⇌ H+ [cytosol] + Tryptophanyl-Glycyl-Leucine [cytosol]. Transport of TrpGlyLeu, Extracellular, encoded by SLC15A1 or SLC15A2.
- H+ [extracellular space] + Tryptophanyl-Glycyl-Phenylalanine [extracellular space] ⇌ H+ [cytosol] + Tryptophanyl-Glycyl-Phenylalanine [cytosol]. Transport of TrpGlyPhe, Extracellular, encoded by SLC15A1 or SLC15A2.
- H+ [extracellular space] + Tryptophanyl-Glycyl-Valine [extracellular space] ⇌ H+ [cytosol] + Tryptophanyl-Glycyl-Valine [cytosol]. Transport of TrpGlyVal, Extracellular, encoded by SLC15A1 or SLC15A2.
- H+ [extracellular space] + Tryptophanyl-Histidyl-Methionine [extracellular space] ⇌ H+ [cytosol] + Tryptophanyl-Histidyl-Methionine [cytosol]. Transport of TrpHisMet, Extracellular, encoded by SLC15A1 or SLC15A2.